A KEGG ortholog group

## Pathways
Two-component system (map02020)

## Functional classification
KEGG pathway modules > Functional set > Environmental information processing > Two-component regulatory system > M00500  AtoS-AtoC (complexed poly-(R)-3-hydroxybutyrate biosynthesis) two-component regulatory system
Enzymes > 2. Transferases > 2.7  Transferring phosphorus-containing groups > 2.7.13  Protein-histidine kinases > 2.7.13.3  histidine kinase
Protein kinases > Histidine protein kinases > NtrC family
Two-component system > NtrC family > AtoS-AtoC

This ortholog is two-component system, NtrC family, sensor histidine kinase AtoS.
KEGG ortholog K07710
Symbol: atoS
EC: 2.7.13.3

## Genes in model organisms
Escherichia coli K-12 MG1655: atoS

## Cross-references
COG:
GO:

## References
Kyriakidis DA and Tiligada E. Signal transduction and adaptive regulation through bacterial two-component systems: the Escherichia coli AtoSC paradigm. Amino Acids 37:443-58 (2009)
